GAIT-mediated translational control
The GAIT system: a gatekeeper of inflammatory gene expression. Rupak Mukhopadhyay, et al. Trends Biochem Sci. ;34(7):324-331. PMC3637685, Figure 2

GAIT-mediated translational control. IFN-γ treatment elicits an intricate translational regulatory pathway in which the GAIT complex modulates the expression of its target mRNAs. (i) IFN-γ induces phosphorylation and release of EPRS (green) from the tRNA multisynthetase complex (yellow). Phosphorylated EPRS (P-EPRS) interacts with NSAP1 (light red) and forms an inactive, pre-GAIT complex. (ii) Later, L13a (dark blue) is phosphorylated and released from the 60S ribosomal subunit. Phosphorylated L13a (P-L13a), with GAPDH (brown), joins the pre-GAIT complex to form the functional GAIT complex. (iii) The complex binds the GAIT element in the 3′UTR of target transcripts circularized by simultaneous interactions of poly(A)-binding protein (PABP, gray) with eIF4G (orange) and the poly(A) tail. (iv) P-L13a interacts with eIF4G in the translation initiation complex to block recruitment of the eIF3 (light blue)-containing 43S ribosomal complex subunit and repress translation. Cap-binding protein, eIF4E, is shown (dark orange).

Possible Homo sapiens genes, matched automatically to the figure's text: MT-TA, ELF3, EIF4E, GAPDH
